RHEA:71595: succinate(in) + 2-oxoglutarate(out) = succinate(out) + 2-oxoglutarate(in)

Left side:
- succinate [succinate(2−)] (inside): CHEBI:30031; formula C4H4O4, charge -2; SMILES O=C([O-])CCC(=O)[O-]
- 2-oxoglutarate [2-oxoglutarate(2−)] (outside): CHEBI:16810; formula C5H4O5, charge -2; SMILES O=C([O-])CCC(=O)C(=O)[O-]
Right side:
- succinate [succinate(2−)] (outside): CHEBI:30031; formula C4H4O4, charge -2; SMILES O=C([O-])CCC(=O)[O-]
- 2-oxoglutarate [2-oxoglutarate(2−)] (inside): CHEBI:16810; formula C5H4O5, charge -2; SMILES O=C([O-])CCC(=O)C(=O)[O-]
Reaction SMILES (left to right): O=C([O-])CCC(=O)[O-].O=C([O-])CCC(=O)C(=O)[O-]>>O=C([O-])CCC(=O)[O-].O=C([O-])CCC(=O)C(=O)[O-]
Status: approved, transport across a membrane, chemically balanced.

Enzymes curated in Swiss-Prot (6 proteins, 6 organisms):
- Bos taurus (Bovine): SLC25A11, Mitochondrial 2-oxoglutarate/malate carrier protein (P22292; experimental; PMID:8363582)
- Sus scrofa (Pig): SLC25A11, Mitochondrial 2-oxoglutarate/malate carrier protein (F1RFX9; experimental; PMID:4063354)
- Caenorhabditis elegans: misc-1, Mitochondrial 2-oxoglutarate/malate carrier protein (P90992; by similarity)
- Homo sapiens (Human): SLC25A11, Mitochondrial 2-oxoglutarate/malate carrier protein (Q02978; by similarity)
- Mus musculus (Mouse): Slc25a11, Mitochondrial 2-oxoglutarate/malate carrier protein (Q9CR62; by similarity)
- Rattus norvegicus (Rat): Slc25a11, Mitochondrial 2-oxoglutarate/malate carrier protein (P97700; curator inference; PMID:3355813)

Literature: PMID:8363582, PMID:4063354
